An enzyme

Reaction
- amorpha-4,11-diene + 3 O2 + 3 [reduced NADPH---hemoprotein reductase] = artemisinate + 3 [oxidized NADPH---hemoprotein reductase] + 4 H2O (overall reaction)
- (1a) amorpha-4,11-diene + O2 + [reduced NADPH---hemoprotein reductase] = artemisinic alcohol + [oxidized NADPH---hemoprotein reductase] + H2O
- (1b) artemisinic alcohol + O2 + [reduced NADPH---hemoprotein reductase] = artemisinic aldehyde + [oxidized NADPH---hemoprotein reductase] + 2 H2O
- (1c) artemisinic aldehyde + O2 + [reduced NADPH---hemoprotein reductase] = artemisinate + [oxidized NADPH---hemoprotein reductase] + H2O

Reactions in KEGG
- Amorpha-4,11-diene + 3 Oxygen + 3 [Reduced NADPH---hemoprotein reductase] <=> Artemisinate + 3 [Oxidized NADPH---hemoprotein reductase] + 4 H2O (R10026)
- Amorpha-4,11-diene + Oxygen + [Reduced NADPH---hemoprotein reductase] <=> Artemisinic alcohol + [Oxidized NADPH---hemoprotein reductase] + H2O (R10023)
- Artemisinic alcohol + Oxygen + [Reduced NADPH---hemoprotein reductase] <=> Artemisinic aldehyde + [Oxidized NADPH---hemoprotein reductase] + 2 H2O (R10024)
- Artemisinic aldehyde + Oxygen + [Reduced NADPH---hemoprotein reductase] <=> Artemisinate + [Oxidized NADPH---hemoprotein reductase] + H2O (R10025)

Substrates
- amorpha-4,11-diene; O2; [reduced NADPH---hemoprotein reductase]; artemisinic alcohol; artemisinic aldehyde

Products
- artemisinate; [oxidized NADPH---hemoprotein reductase]; H2O; artemisinic alcohol; artemisinic aldehyde

The enzyme described above: amorpha-4,11-diene 12-monooxygenase
EC 1.14.14.114
Class: Oxidoreductases > Acting on paired donors, with incorporation or reduction of molecular oxygen > With reduced flavin or flavoprotein as one donor, and incorporation of one atom of oxygen into the other donor
Systematic name: amorpha-4,11-diene,[reduced NADPH---hemoprotein reductase]:oxygen oxidoreductase (12-hydroxylating)
Also called: CYP71AV1

Comment
- A cytochrome P-450 (heme-thiolate) protein. Cloned from the plant Artemisia annua (sweet wormwood). Part of the biosynthetic pathway of artemisinin.

Orthologs
- amorpha-4,11-diene 12-monooxygenase (CYP71AV1, K21716)

History
- EC 1.14.14.114 created 2012 as EC 1.14.13.158, transferred 2018 to EC 1.14.14.114

References
- Teoh KH et al. Artemisia annua L. (Asteraceae) trichome-specific cDNAs reveal CYP71AV1, a cytochrome P450 with a key role in the biosynthesis of the antimalarial sesquiterpene lactone artemisinin. FEBS Lett 580:1411-6 (2006) PMID:16458889
